enviPath rule bt0231-1871.3: 2-Hydroxy-2,4-diene derivative > 2-Oxo-3-ene derivative

[H][#8:1][#6:2]1=[#6:3][#6:4]=[#6:5]-,=[*:6]-,=[*:7]-1>>[*:7]1=,-[*:6]=,-[#6:5][#6:4]=[#6:3][#6:2]-1=[O:1]
[H][#8:1][#6:2]1=[#6:3][#6:4]=[#6:5]-,=[*:6]-,=[*:7]-1
[*:7]1=,-[*:6]=,-[#6:5][#6:4]=[#6:3][#6:2]-1=[O:1]